# SdaR regulon

Organism: Shewanella pealeana ATCC 700345
Source: RegPrecise 3
Regulator type: Transcription factor
Regulation mode: repressor
Size: 2 genes in 1 operons
Method: comparative genomics reconstruction; positions are relative to the first gene's start codon

Regulated operons:
- grtP-garK. Site: TATTGTGCGCACGCACAAAA at -190 (score 6.6). Genes: grtP (Spea_2713): D-glycerate transporter, GntP family; garK (Spea_2714): Glycerate kinase (EC 2.7.1.31).

Biological process: Glycerate utilization
Effector: Glycerate
Regulator family: SdaR
Regulator locus tag: Spea_2703
Regulog: SdaR - Shewanellaceae
